Pathway figure: MicroRNA-449a enhances radiosensitivity by downregulation of c-Myc in prostate cancer cells
Paper: MicroRNA-449a enhances radiosensitivity by downregulation of c-Myc in prostate cancer cells. Aihong Mao, et al. Sci Rep. 2016;6:27346. PMC4890029, F9
Candidate Homo sapiens genes, from OCR of the figure and alias matching: CDC25A, CCNB1, E2F1

Caption: MiR-449a is induced in LNCaP cells following exposure to ionizing radiation. Elevated miR-449a represses c-Myc expression by by directly targeting the 3′-UTR of c-Myc mRNA. Cdc25A, as a mediatior of Myc function, is suppressed or degraded in response to DNA damage induced by ionizing radiation, resulting in dramatical inhibition of pRb phosphorylation and reduced E2F1 expression. Upon Rb phosphorylation, E2F proteins are released to activate downstream gene Cdc2. Cdc25A itself is a direct target of miR-449a and is capable of binding to cyclinB1 and activate Cdc2/cyclinB1 complexes. Consequently, miR-449a enhanced radiation-induced G2/M phase arrest and sensitizes cancer cells to ionizing radiation by downregulating c-Myc/Cdc25A pathway or directly repressing Cdc25A to modulate the Cdc2/cyclinB1 complexes.
